Curated chemical-gene interactions, Comparative Toxicogenomics Database
Organism: organism not stated

Interactions in context:
- the compound inhibits the reaction [Estradiol binds to ESR1 protein] (PMID 14575643)

Compound: octamethylcyclotetrasiloxane (MeSH C024064)
